A lipid-related gene of Rattus norvegicus (LIPID MAPS Proteome Database).

EC Number: 1.2.4.4
Summary: plays a role in the conversion of 3-methyl-2-oxobutanoate and lipoamide to S-(2-methylpropanoyl)dihydrolipoamide and CO2 [RGD, Feb 2006]
Catalytic Activity: 3-methyl-2-oxobutanoate + [dihydrolipoyllysine-residue (2-methylpropanoyl)transferase] lipoyllysine = [dihydrolipoyllysine-residue (2- methylpropanoyl)transferase] S-(2- methylpropanoyl)dihydrolipoyllysine + CO(2).
Function: The branched-chain alpha-keto dehydrogenase complex catalyzes the overall conversion of alpha-keto acids to acyl-CoA and CO(2). It contains multiple copies of three enzymatic components: branched-chain alpha-keto acid decarboxylase (E1), lipoamide acyltransferase (E2) and lipoamide dehydrogenase (E3).
Subcellular Location: Mitochondrion matrix.
Subunit: Heterotetramer of 2 alpha and 2 beta chains
KEGG pathways: Leucine degradation, leucine => acetoacetate + acetyl-CoA; Metabolic pathways; Valine, leucine and isoleucine degradation
Reactome pathways: Branched-chain amino acid catabolism; Metabolism; Metabolism of amino acids and derivatives
GO function: 3-methyl-2-oxobutanoate dehydrogenase (2-methylpropanoyl-transferring) activity (IEA); alpha-ketoacid dehydrogenase activity (IEA); protein complex binding (IPI)
GO process: branched-chain amino acid catabolic process (ISS); response to cAMP (IEP); response to glucocorticoid (IEP); response to nutrient (IEP)
GO component: mitochondrial alpha-ketoglutarate dehydrogenase complex (ISS); mitochondrion (ISS)
Domains: Thiamin diphosphate-binding fold; Transketolase, C-terminal; Transketolase, C-terminal/Pyruvate-ferredoxin oxidoreductase, domain II; Transketolase-like, pyrimidine-binding domain

Name of this entry: Bckdhb, branched chain keto acid dehydrogenase E1, beta polypeptide (Rattus norvegicus).